# MENT
Organism: Homo sapiens
Identifier: Q9BUN1
Protein name: Protein MENT

Regulation collected from pathway and interaction resources:
1. AR (Androgen receptor) regulates transcription of MENT [HTRIdb; PMID 20610535]
2. hsa-miR-1-3p targets the mRNA of MENT [miRecords; PMID 15685193]

Intercellular roles and location: ecm, secreted